isobavachalcone
Mus musculus, Comparative Toxicogenomics Database, MeSH C468754

Interactions in context:
- [Lipopolysaccharides results in increased susceptibility to isobavachalcone] which results in increased activity of and results in increased cleavage of CASP1 protein (PMID 38969277)
- [Lipopolysaccharides results in increased susceptibility to isobavachalcone] which results in increased expression of IL1B protein (PMID 38969277)

Effects on cell and tissue processes:
- isobavachalcone results in increased negative regulation of mitochondrial membrane potential, in Liver, Hepatocytes, Cell Line (PMID 38242895)
- isobavachalcone results in increased positive regulation of reactive oxygen species biosynthetic process, in Liver, Hepatocytes, Cell Line, Mitochondria (PMID 38242895)
